Inhibitory effect of miRNAs on their target molecules in the UPS pathway
Potential microRNA-related targets in clearance pathways of amyloid-β: novel therapeutic approach for the treatment of Alzheimer’s disease. Soheil Madadi, et al. Cell Biosci. 2019;9:91. PMC6852943, Fig. 2

The inhibitory effect of miRNAs on their target molecules in the UPS pathway. Ubiquitin is transferred to the E2 enzyme after activation by the E1 enzyme, and is then transferred to the substrate by E3 enzyme. E4 enzyme is required for the formation of the polyubiquitin chain. After the recognition process, substrates are degraded by the 26S proteasome or their polyubiquitin monomers are removed by DUB. Ub ubiquitin, E1 ubiquitin-activating enzyme, E2 ubiquitin-conjugating enzyme, E3 ubiquitin ligase, DUB deubiquitinating enzyme, UBE2A ubiquitin conjugating enzyme E2 A, UBE2B ubiquitin conjugating enzyme E2 B, UBE2C ubiquitin conjugating enzyme E2 C, UBE2I ubiquitin conjugating enzyme E2 I, UBE3A E3 ubiquitin-protein ligase A, XIAP E3 ubiquitin-protein ligase XIAP, CBX4 E3 SUMO-protein ligase CBX4, ITCH E3 ubiquitin-protein ligase Itchy, SMURF1 E3 ubiquitin-protein ligase SMURF1, UCHL1 ubiquitin carboxyl-terminal hydrolase isozyme L1, BAP1 ubiquitin carboxyl-terminal hydrolase BAP1, USP2 ubiquitin specific peptidase 2, USP13 ubiquitin specific peptidase 13; CSN5 COP9 signalosome complex subunit 5

Automatic matches of the figure's words to Homo sapiens gene names (unchecked): USP2, USP13, MIR135B, UBE2B, UBE2N, UBE3A, XIAP, MIR497, CBX4, MIR503, UBE2A, UBE2I
